chlorobenzene degradation

Source: MetaCyc pathway diagram

Identifier: PWY-6083

Processes:
1. H+ + NADH + chlorobenzene + O2 => (1R,2R)-3-chlorocyclohexa-3,5-diene-1,2-diol + NAD+
   catalysed by: chlorobenzene dioxygenase; chlorobenzene dioxygenase (chlorobenzene dioxygenase terminal oxidase large subunit, chlorobenzene dioxygenase terminal oxidase ferredoxin reductase subunit, chlorobenzene dioxygenase terminal oxidass ferredoxin subunit, chlorobenzene dioxygenase terminal oxidase small subunit)
2. NAD+ + (1R,2R)-3-chlorocyclohexa-3,5-diene-1,2-diol => H+ + NADH + 3-chlorocatechol
   catalysed by: chlorobenzene cis-dihydrodiol dehydrogenase; CbsB; TecB
